Curated chemical-gene interactions, Comparative Toxicogenomics Database
Organism: Homo sapiens

Interactions in context:
- Mefloquine inhibits the reaction [ABCC4 protein affects the export of the compound] (PMID 16004972)
- verlukast inhibits the reaction [ABCC4 protein affects the export of the compound] (PMID 16004972)
- ABCC5 protein results in increased export of the compound (PMID 16156793)
- daidzein inhibits the reaction [ABCC5 protein results in increased export of the compound] (PMID 16156793)
- hesperetin inhibits the reaction [ABCC5 protein results in increased export of the compound] (PMID 16156793)
- naringenin inhibits the reaction [ABCC5 protein results in increased export of the compound] (PMID 16156793)
- Quercetin inhibits the reaction [ABCC5 protein results in increased export of the compound] (PMID 16156793)
- Resveratrol inhibits the reaction [ABCC5 protein results in increased export of the compound] (PMID 16156793)
- Silymarin inhibits the reaction [ABCC5 protein results in increased export of the compound] (PMID 16156793)
- verlukast inhibits the reaction [ABCC5 protein results in increased export of the compound] (PMID 16156793)

Compound: 2',7'-bis(carboxyethyl)-5(6)-carboxyfluorescein (MeSH C043829)
